EC 6.2.1.3: long-chain-fatty-acid-CoA ligase (BRENDA) (part 1 of 6)
Reaction: ATP + a long-chain fatty acid + CoA = AMP + diphosphate + an acyl-CoA
Class: Ligases > Forming carbon-sulfur bonds > Acid-thiol ligases
Synonyms: Abll, ACS, ACS-3, ACS-5, ACS1, ACS2, ACS3, ACS4, ACS5, ACS6, AcsA, ACSL, ACSL1, ACSL3, ACSL4, ACSL5, ACSL6, ACSL6 protein, ACSL6_v1, ACSL6_v2, ACSL6_v3, ACSL6_v5, ACSL6_v6, Acsvl1, Acyl coenzyme A synthetase, Acyl-activating enzyme, Acyl-CoA ligase, acyl-CoA synthase-3, Acyl-CoA synthetase, Acyl-CoA synthetase 3, acyl-CoA synthetase 4, acyl-CoA synthetase 5, acyl-CoA synthetase-1, Acyl-coenzyme A ligase, BGR, bubblegum-related protein, CG6178, dAcsl, FAA1, Faa1p, Faa2p, Faa3p, Faa4p, FaaA, FaaB, Facl1, Facl2, FACL3, FACL3/ACS3, FACL4, FACS, FAdD, Fat1p, Fat2p, FatA, FatB, FatC, FatD, FATP, FATP2, FATP4, Fatty acid CoA ligase, fatty acid CoA ligase: AMP forming, fatty acid CoA synthetase; AMP forming, fatty acid thiokinase, Fatty acid thiokinase (long chain), fatty acid transport protein, fatty acid transport protein 2, fatty acid transport protein 4, fatty acid-CoA ligase 4, fatty acid:CoA ligase, AMP-forming, fatty acyl-CoA synthetase, Fatty acyl-coenzyme A synthetase, Fatty-acyl-CoA ligase, gonadotropin-regulated long chain acyl-CoA synthetase, gonadotropin-regulated long-chain acyl CoA synthetase, GR-LACS, LACS, LACS1, LACS2, LACS3, LACS6, LACS7, LC-FACS, LCFA synthetase, LCFACoAS, lipidosin, long chain acyl-CoA synthetase, long chain acyl-CoA synthetase 1, long chain acyl-CoA synthetase 2, long chain acyl-CoA synthetase 3, long chain acyl-CoA synthetase 4, long chain acyl-CoA synthetase 5, Long chain fatty acyl CoA ligase, Long chain fatty acyl-CoA synthetase, long chain fatty acyl-CoA synthetase 5, long fatty acyl-CoA synthetase, Long-chain acyl CoA synthetase, long-chain acyl coenzyme A synthetase 1, long-chain acyl-CoA synthetase, long-chain acyl-CoA synthetase 1, long-chain acyl-CoA synthetase 4, long-chain acyl-CoA synthetase 5, long-chain acyl-CoA synthetase 6, Long-chain acyl-CoA synthetase I, Long-chain acyl-CoA synthetase II, long-chain acyl-CoA synthetase-1, long-chain acyl-CoA synthetases, Long-chain acyl-coenzyme A synthetase, long-chain fatty acid CoA ligase, long-chain fatty acid:CoA ligase, Long-chain fatty acyl coenzyme A synthetase, long-chain fatty acyl-CoA synthetase, long-chain fatty-acid-CoA ligase 3, long-chain polyunsaturated fatty acid acyl-coenzyme A synthetase, luciferase-like gene, luciferase-like protein, mACS4, MALCE1, MenE, More, Oleoyl-CoA synthetase, OPC-8:CoA ligase, OPCL1, Palmitoyl coenzyme A synthetase, Palmitoyl-CoA ligase, Palmityl-coenzyme A synthetase, PhpLL1, Pristanoyl-CoA synthetase, protein At1g20510, putative long-chain acyl-CoA synthetase, R-ibuprofenoyl-CoA synthetase, Stearoyl-CoA synthetase, TbACS1, TbACS3, TbACS4, Thiokinase, very long chain acyl-CoA synthetase 1, YBR041W, YBR222C, YER015W
BRENDA pathways: arachidonate biosynthesis; ceramide biosynthesis; lipid metabolism; octane oxidation
MetaCyc pathways: 3-methyl-branched fatty acid alpha-oxidation; 6-gingerol analog biosynthesis (engineered); alkane biosynthesis II; cannabinoid biosynthesis; capsaicin biosynthesis; ceramide and sphingolipid recycling and degradation (yeast); ceramide degradation by alpha-oxidation; cutin biosynthesis; fatty acid salvage; gamma-linolenate biosynthesis II (animals); icosapentaenoate biosynthesis II (6-desaturase, mammals); icosapentaenoate biosynthesis III (8-desaturase, mammals); linoleate biosynthesis II (animals); long chain fatty acid ester synthesis (engineered); long-chain fatty acid activation; octane oxidation; oleate beta-oxidation; oleate biosynthesis I (plants); palmitate biosynthesis II (type II fatty acid synthase); palmitate biosynthesis III; phosphatidylcholine acyl editing; phytol degradation; sphingosine and sphingosine-1-phosphate metabolism; sporopollenin precursors biosynthesis; stearate biosynthesis I (animals); stearate biosynthesis II (bacteria and plants); stearate biosynthesis IV; suberin monomers biosynthesis; wax esters biosynthesis II
KEGG pathways: Butanoate metabolism; Fatty acid biosynthesis; Fatty acid degradation

Protein in Rattus norvegicus: studied in [Coleman 1992, Suzuki 1990, Hurtado del Catalfo 1993, Vanden Heuvel 1991, Knights 1992, Wanders 1992, Tomoda 1987, Haq 1987, Morisaki 1986, Miyazawa 1985, Noy 1985, Reddy 1984, Normann 1983, Mannaerts 1982, Tanaka 1981, Normann 1981, Philipp 1979a, Philipp 1979b, Tanaka 1979, Marcel 1972, Brugger 2001, Kim 2001, Lewin 2001, Achouri 2005, Marszalek 2005]; studied in [Wang 2004, Durgan 2006, Song 2007, Kuwata 2014, Teodoro 2017]; Acsl3 (Q63151) (ACS3, one of multiple form of the enzyme in brain) [Fujino 1996]; Acsbg1 (Q924N5) [Tang 2001]; Acsl6 (P33124) (Acsl6 (P33124): isoenzyme ACSL3; Acsl6 (P33124): isoenzyme ACSL6_v1; Acsl6 (P33124): isoenzyme ACSL6_v2) [Van Horn 2005]; Acsl3 (Q63151) (long chain acyl-CoA synthetase 1; long chain acyl-CoA synthetase 2; long chain acyl-CoA synthetase 4; long chain acyl-CoA synthetase 5; Acsl3 (Q63151): long chain acyl-CoA synthetase 3) [Caviglia 2004]; Acsl6 (P33124) (Acsl6 (P33124): isoenzyme ACS2; Acsl6 (P33124): isoenzyme ACS1) [Marszalek 2004]; Acsl5 (O88813) [Mashek 2005]; Acsl1 (P18163) [Parkes 2006, Li 2006a, Hinder 2014]; Acsl4 (O35547) [Stinnett 2007, Tuohetahuntila 2015]; Acsl4 (O35547), Acsl5 (O88813) [Black 2007]; Acsl4 (O35547), Acsl5 (O88813), Acsl1 (P18163), Acsl6 (P33124), Acsl3 (Q63151) [Mashek 2006]; Acsl3 (Q63151) [Li 2006b]; Acsl5 (O88813) (isozyme ACSL5) [Bu 2010]
Reaction and mechanism in Rattus norvegicus: ATP + a long-chain fatty acid + CoA = AMP + diphosphate + a long-chain fatty acyl-CoA (mitochondrial long chain fatty acyl-CoA ligase, unlike short chain ligases and medium chain ligases, does not utilize an adenylate as an intermediate in the formation of fatty acyl-CoA) [Philipp 1979a]
Natural substrates and products in Rattus norvegicus: ATP + long-chain carboxylic acid + CoA -> ? (physiological significance of enzyme in fatty acid metabolism) [Suzuki 1990]; ATP + long-chain carboxylic acid + CoA -> ? (enzyme is essential for both oxidation and esterification of fatty acids) [Vanden Heuvel 1991]; ATP + long-chain carboxylic acid + CoA -> ? (the presence in the brain of multiple forms of enzyme with different fatty acid specificity is of considerable biological significance for controlling the synthesis of brain lipids. ACS3 mRNA is detectable 5 days after birth, increases to a maximum level at 15 days, and then decreases gradually to 10% of its maximum level in the adult) [Fujino 1996]; ATP + (R)-ibuprofen + CoA -> AMP + diphosphate + (R)-ibuprofenoyl-CoA ((R)-ibuprofenoyl-CoA synthetase and long-chain acyl-CoA synthetase are identical enzymes that are involved in the metabolism of various xenobiotics) [Brugger 2001]; ACS1, ACS4 and ACS5 are regulated independently by fasting and refeeding. Fasting rats for 48 h results in a decrease in ACS4 protein and an increase in ACS5. ACS1 and ACS4 may be functionally channeled to specific metabolic pathways though different ACS isoforms in unique subcellular locations [Lewin 2001]; high glucose concentration and insulin induce ACS-5 expression. The effect of insulin is mediated by SREBP-1c. ACS-5 is involved in anabolism of fatty acids [Achouri 2005]; Acsl6 functions primarily in docosagexaenoic acid metabolism, its overexpression increases docosahexaenoic acid and arachidonic acid internalization primarily during the first 24 h of neuronal differentiation to stimulate phospholipid and enhance neurite outgrowth [Marszalek 2005]; it is hypothesized that the enzyme plays an important role in targeting free fatty acids to specific metabolic pathways or acylation sites in the cell, thus acting as an important control mechanism in fuel partitioning. Localization of the enzyme at the plasma membrane may serve to decrease free fatty acid efflux and trap free fatty acids within the cell as long-chain acyl CoA [Wang 2004]; ATP + octadecanoate + CoA -> AMP + diphosphate + octadecanoyl-CoA [Bu 2010]; ATP + arachidonate + CoA -> AMP + diphosphate + arachidonoyl-CoA (preferred substrate) [Kuwata 2014]; ATP + a long-chain fatty acid + CoA -> AMP + diphosphate + a long-chain acyl-CoA [Hinder 2014, Teodoro 2017]
Substrates and products in Rattus norvegicus: ATP + palmitate + CoA -> AMP + diphosphate + palmitoyl-CoA [Coleman 1992, Vanden Heuvel 1991, Knights 1992, Wanders 1992, Fujino 1996, Haq 1987, Morisaki 1986, Miyazawa 1985, Noy 1985, Reddy 1984, Normann 1983, Mannaerts 1982, Philipp 1979a, Philipp 1979b, Tanaka 1979, Marcel 1972, Brugger 2001, Kim 2001, Lewin 2001, Tang 2001, Van Horn 2005, Stinnett 2007, Li 2006a, Mashek 2006, Li 2006b]; ATP + palmitate + CoA -> AMP + diphosphate + palmitoyl-CoA [Hinder 2014, Teodoro 2017]; ATP + 20:3(n-6) fatty acid + CoA -> ? [Hurtado del Catalfo 1993]; ATP + long-chain carboxylic acid + CoA -> AMP + diphosphate + long-chain acyl-CoA (18:3(n-3)) [Hurtado del Catalfo 1993]; ATP + long-chain carboxylic acid + CoA -> AMP + diphosphate + long-chain acyl-CoA (20:3(n-6)) [Hurtado del Catalfo 1993]; ATP + stearate + CoA -> AMP + diphosphate + stearoyl-CoA [Hurtado del Catalfo 1993, Haq 1987, Noy 1985, Normann 1983]; ATP + 1,12-dodecanedioic acid + CoA -> AMP + diphosphate + ? [Wanders 1992]; ATP + pristanic acid + CoA -> AMP + diphosphate + pristanoyl-CoA [Wanders 1992]; ATP + arachidonate + CoA -> AMP + diphosphate + arachidonoyl-CoA [Fujino 1996, Morisaki 1986, Tang 2001, Van Horn 2005, Tuohetahuntila 2015]; ATP + eicosapentaenoate + CoA -> AMP + diphosphate + eicosapentaenoyl-CoA [Fujino 1996, Morisaki 1986]; ATP + laurate + CoA -> AMP + diphosphate + lauroyl-CoA [Fujino 1996, Noy 1985, Normann 1983]; ATP + long-chain carboxylic acid + CoA -> AMP + diphosphate + long-chain acyl-CoA (utilizes laurate and myristate most efficientyl among C8-C22 saturated fatty acids and arachidonate and eicosapentaenoate among the C16-C20 unsaturated fatty acids) [Fujino 1996]; ATP + myristate + CoA -> AMP + diphosphate + myristoyl-CoA [Fujino 1996, Haq 1987, Noy 1985, Tang 2001]; ATP + oleate + CoA -> AMP + diphosphate + oleoyl-CoA [Tomoda 1987, Haq 1987, Morisaki 1986, Noy 1985, Marcel 1972, Tang 2001, Van Horn 2005, Caviglia 2004, Mashek 2005, Li 2006a, Li 2006b, Hinder 2014]; ATP + linoleate + CoA -> AMP + diphosphate + linoleoyl-CoA [Morisaki 1986, Marcel 1972, Hinder 2014]; ATP + linolenate + CoA -> AMP + diphosphate + linolenoyl-CoA [Morisaki 1986, Marcel 1972]; ATP + elaidate + CoA -> AMP + diphosphate + elaiodyl-CoA [Noy 1985]; ATP + octanoate + CoA -> AMP + diphosphate + octanoyl-CoA [Noy 1985]; ATP + docosahexaenoate + CoA -> AMP + diphosphate + docosahexaenoyl-CoA [Reddy 1984]; ATP + long-chain carboxylic acid + CoA -> AMP + diphosphate + long-chain acyl-CoA (18:1) [Normann 1983]
Substrates and products in Rattus norvegicus: ATP + long-chain carboxylic acid + CoA -> AMP + diphosphate + long-chain acyl-CoA (among the saturated fatty acids highest activity is obtained with 12:0 fatty acid, monounsaturated fatty acids (16:1, 18:1, 20:1 and 22:1) are equally good or slightly better substrates than the corresponding saturated fatty acids, polyunsaturated fatty acids are rather poor substrates) [Normann 1983]; ATP + fatty acid + 4'-phosphopantetheine -> AMP + diphosphate + acyl-4'-phosphopantetheine [Tanaka 1981, Tanaka 1979]; ATP + fatty acid + dephospho-CoA -> AMP + diphosphate + acyl-dephospho-CoA [Tanaka 1981, Tanaka 1979]; ATP + fatty acid + pantetheine -> AMP + diphosphate + acyl-pantetheine [Tanaka 1981, Tanaka 1979]; dATP + fatty acid + CoA -> dAMP + diphosphate + acyl-CoA [Tanaka 1981, Tanaka 1979]; ATP + long-chain carboxylic acid + CoA -> AMP + diphosphate + long-chain acyl-CoA (optimal activity at 12:0 with saturated fatty acids as substrate, at 14:1 with mono-unsaturated fatty acids. The mono-unsaturated fatty acids from 14:1 to 22:1 give higher activity than the corresponding saturated fatty acids. Position of the double bond and the cis/trans configuration have little effect on the velocity values except for 22:1(11) (cis) which reveals a 2fold higher activity than 22:1(13)(cis) fatty acid. Polyunsaturated fatty acid 22:6(all cis) is a much better substrate than other C22 fatty acids) [Normann 1981]; ATP + long-chain carboxylic acid + CoA -> AMP + diphosphate + long-chain acyl-CoA (substrate specificity of microsomal and mitochondrial enzyme are indistinguishable) [Tanaka 1979]; ATP + palmitoleate + CoA -> AMP + diphosphate + palmitoleoyl-CoA [Marcel 1972]; ATP + (R)-ibuprofen + CoA -> AMP + diphosphate + (R)-ibuprofenoyl-CoA (9% of the activity with palmitate) [Brugger 2001]; ATP + arachidonate + CoA -> AMP + diphosphate + arachidonoyl-CoA (85% of the activity with palmitate) [Brugger 2001]; ATP + hexanoate + CoA -> AMP + diphosphate + hexanoyl-CoA (4% of the activity with palmitate) [Brugger 2001]; ATP + octanoate + CoA -> AMP + diphosphate + octanoyl-CoA (20% of the activity with palmitate) [Brugger 2001]; no activity for the very long chain fatty acid, lignoceric acid, and a medium chain fatty acid, decanoic acid [Tang 2001]; ATP + arachidonate + CoA -> AMP + diphosphate + arachidonoyl-CoA (the activity with arachidonate is twice as high as with palmitate) [Stinnett 2007]; no activity for lignoceric acid [Li 2006b]
Cofactors in Rattus norvegicus: ATP [Mashek 2005, Stinnett 2007, Li 2006a, Mashek 2006, Li 2006b, Bu 2010, Kuwata 2014, Hinder 2014, Tuohetahuntila 2015, Teodoro 2017]
Metals and ions in Rattus norvegicus: Mg2+ (required) [Reddy 1984, Philipp 1979a, Tanaka 1979, Marcel 1972]; Mg2+ (Km: 0.555 mM) [Reddy 1984]; Mg2+ (most effective activator of all cations) [Normann 1983]; Mg2+ (maximal activity at 15-20 mM MgCl2, no inhibition at higher concentrations) [Philipp 1979a]; Mn2+ (divalent cation required, Mn2+ can replace Mg2+ in activation) [Philipp 1979a]
Activators (+) in Rattus norvegicus: Triton X-100 (enhances activity) [Reddy 1984]; Triacsin C (ACSL activity is 17fold higher in the presence of 0.02 mM triacsin C) [Mashek 2005]; Triton X-100 [Black 2007]
Inhibitors (-) in Rattus norvegicus: 2-Bromopalmitate (inhibition can be overcome by addition of phospholipid vesicles) [Coleman 1992]; 2-bromopalmitoyl-CoA (inhibition can be overcome by addition of phospholipid vesicles) [Coleman 1992]; Perfluorodecanoic acid (no inhibition by short-chain perfluorinated fatty acids) [Vanden Heuvel 1991]; Perfluorononanoic acid (no inhibition by short-chain perfluorinated fatty acids) [Vanden Heuvel 1991]; Perfluorooctanoic acid (no inhibition by short-chain perfluorinated fatty acids) [Vanden Heuvel 1991]; Ketoprofen (non-competitive inhibition of the high affinity isoform) [Knights 1992]; naproxen (non-competitive inhibition of the high affinity isoform) [Knights 1992]; R-Fenoprofen (mixed inhibition of the high affinity isoform) [Knights 1992]; R-Ibuprofen (mixed inhibition of the high affinity isoform) [Knights 1992]; Triacsin A (non-competitive with respect to ATP and coenzyme A) [Tomoda 1987]; Triacsin C [Tomoda 1987, Kuwata 2014]; arachidonate (inhibition of palmitoyl-CoA synthesis) [Morisaki 1986]; eicosapentaenoate (inhibition of palmitoyl-CoA synthesis) [Morisaki 1986]; linoleate (inhibition of palmitoyl-CoA synthesis) [Morisaki 1986]; linolenate (inhibition of palmitoyl-CoA synthesis) [Morisaki 1986]; oleate (inhibition of palmitoyl-CoA synthesis) [Morisaki 1986]; arachidonate [Reddy 1984]; docosahexaenoate (unlabeled, inhibition of docosahexaenoate activation) [Reddy 1984]; fatty acids (saturated fatty acids do not inhibit activation of docosahexaenoate or palmitate. Unsaturated fatty acids, except nervonic acid, inhibit the activation of docosahexaenoate acid. Moderate inhibition by oleate, linoleate, eicosapentanoate, and palmitate) [Reddy 1984]; Hg2+ [Reddy 1984]; Pb2+ [Reddy 1984]; SDS [Reddy 1984]; sodium deoxycholate [Reddy 1984]; Triton X-100 (slight inhibition when incubated with microsomes at 0°C for 30 min) [Reddy 1984]; Zwittergent 3-12 (inhibition below the critical micellar concentration, 0.12%. below this concentrations no inhibition) [Reddy 1984]; AMP [Philipp 1979a]; ATP (above 15 mM) [Philipp 1979a]; Brij 58 (maximal inhibition at 4% detergent) [Philipp 1979a]; diphosphate [Philipp 1979a]; sodium cholate (maximal inhibition at 1% detergent) [Philipp 1979a]; Triton X-100 (maximal inhibition at 4% detergent) [Philipp 1979a]; Tween 80 (maximal inhibition at 4% detergent) [Philipp 1979a]; fatty acids (palmitoleate, oleate and linoleate are competitive inhibitors of the activation of each other) [Tanaka 1979]
Inhibitors (-) in Rattus norvegicus: (5Z,8Z,11Z,14Z)-icosa-5,8,11,14-tetraenoic acid (competitive inhibitor of palmitoleic acid activation) [Marcel 1972]; Eicosa-11,14,17-trienoic acid (competitive inhibitor of palmitoleic acid activation) [Marcel 1972]; eicosa-8,11,14-trienoic acid (competitive inhibitor of palmitoleic acid activation) [Marcel 1972]; Eicosa-8,14-dienoic acid (competitive inhibitor of palmitoleic acid activation) [Marcel 1972]; palmitate (linolenic acid activation) [Marcel 1972]; cis-9,10-methylene octadecanoic acid (IC50: 0.025 mM for ACS1-Flag fusion protein, 0.03-0.04 mM for ACS4-Flag fusion protein, no effect on ACS5-Flag fusion protein) [Kim 2001]; GW1929 (IC50: above 0.05 mM for ACS1-Flag fusion protein, 0.05 mM for ACS4-Flag fusion protein, no effect on ACS5-Flag fusion protein) [Kim 2001]; 3-phenoxybenzoic acid, p-coumaric acid, ibuprofen, ferulic acid and firefly luciferin, at concentrations up to 0.05 mM have no effect on three ACS isoenzymes [Kim 2001]; NEM (strongly inhibits ACS5 and weakly inhibits ACS1, no effect on ACS5) [Kim 2001]; pioglitazone (IC50: 0.0015 mM for ACS1-Flag fusion protein, no effect on ACS4-Flag fusion protein and ACS5-Flag fusion protein) [Kim 2001]; rosiglitazone (IC50: 0.0005 mM for ACS1-Flag fusion protein, no effect on ACS4-Flag fusion protein and ACS5-Flag fusion protein) [Kim 2001]; thiazolidinediones (specific inhibitors of ACS4) [Kim 2001]; Triacsin C (strongly inhibits ACS1 and ACS4, no effect on ACS5) [Kim 2001]; troglitazone (IC50: 0.0015 mM for ACS1-Flag fusion protein, no effect on ACS4-Flag fusion protein and ACS5-Flag fusion protein) [Kim 2001]; NEM (ACS4) [Lewin 2001]; triacsin (competitive inhibitor of both ACS1 and ACS4) [Lewin 2001]; troglitazone (ACS4) [Lewin 2001]; isoenzyme ACSL3 maintains activity in presence of 2-3 mM Triton X-100. Isoenzyme ACSL6_v1 is insensitive to rosiglitazone; isoenzyme ACSL6_v1 maintains activity in presence of 2-3 mM Triton X-100. Isoenzyme ACSL6_v1 is insensitive to rosiglitazone and is not affected by triacsin C up to concentrations of 0.05 mM; isoenzyme ACSL6_v2 maintains optimal activity up to 4 mM Triton X-100. Isoenzyme ACSL6_v2 is insensitive to rosiglitazone and is not affected by triacsin C up to concentrations of 0.05 mM [Van Horn 2005]; Triacsin C (IC50: 0.0055 mM) [Van Horn 2005]; Triton X-100 [Black 2007]; rosiglitazone [Tuohetahuntila 2015]
IC50 in Rattus norvegicus: 0.0005 mM for rosiglitazone (IC50: 0.0005 mM for ACS1-Flag fusion protein, no effect on ACS4-Flag fusion protein and ACS5-Flag fusion protein) [Kim 2001]; 0.0015 mM for troglitazone (IC50: 0.0015 mM for ACS1-Flag fusion protein, no effect on ACS4-Flag fusion protein and ACS5-Flag fusion protein) [Kim 2001]; 0.0015 mM for pioglitazone (IC50: 0.0015 mM for ACS1-Flag fusion protein, no effect on ACS4-Flag fusion protein and ACS5-Flag fusion protein) [Kim 2001]; 0.025 mM for cis-9,10-methylene octadecanoic acid (IC50: 0.025 mM for ACS1-Flag fusion protein, 0.03-0.04 mM for ACS4-Flag fusion protein, no effect on ACS5-Flag fusion protein) [Kim 2001]; 0.05 mM for GW1929 (IC50: above 0.05 mM for ACS1-Flag fusion protein, 0.05 mM for ACS4-Flag fusion protein, no effect on ACS5-Flag fusion protein) [Kim 2001]; 0.0055 mM for Triacsin C (IC50: 0.0055 mM) [Van Horn 2005]
KM in Rattus norvegicus: 0.0375 mM for 18:3(n-3) fatty acid [Hurtado del Catalfo 1993]; 0.06 mM for 20:3(n-6) fatty acid [Hurtado del Catalfo 1993]; 0.12 mM for stearate [Hurtado del Catalfo 1993]; 0.00053 mM for CoA [Fujino 1996]; 0.5 mM for ATP [Fujino 1996]; 0.0073 mM for linolenate [Morisaki 1986]; 0.0128 mM for linoleate [Morisaki 1986]; 0.0155 mM for eicosapentaenoate [Morisaki 1986]; 0.0193 mM for arachidonate [Morisaki 1986]; 0.0229 mM for oleate [Morisaki 1986]; 0.0455 mM for palmitate [Morisaki 1986]; 0.00488 mM for CoA [Reddy 1984]; 0.185 mM for ATP [Reddy 1984]; 0.026-0.028 mM for CoA [Tanaka 1981, Tanaka 1979]; 0.23-0.29 mM for dephospho-CoA [Tanaka 1981, Tanaka 1979]; 0.41-0.43 mM for 4'-phosphopantetheine [Tanaka 1981, Tanaka 1979]; 1.1-1.2 mM for pantetheine [Tanaka 1981, Tanaka 1979]; 2.3-2.4 mM for ATP [Tanaka 1981, Tanaka 1979]; 12.5-13.3 mM for dATP [Tanaka 1981, Tanaka 1979]; 0.05 mM for ATP (CoA) [Philipp 1979a]; 4.1 mM for ATP (at 20 mM MgCl2) [Philipp 1979a]; 0.00139 mM for oleate [Marcel 1972]; 0.00164 mM for linolenate [Marcel 1972]; 0.00204 mM for palmitoleate [Marcel 1972]; 0.00222 mM for linoleate [Marcel 1972]; 0.00278 mM for palmitate [Marcel 1972]; 0.0072 mM for CoA (activation of palmitic acid) [Marcel 1972]; 0.0094 mM for CoA (activation of oleic acid) [Marcel 1972]; 0.0024 mM for CoA (pH 7.5, 37°C, ACS5) [Kim 2001]; 0.0041 mM for CoA (pH 7.5, 37°C, ACS4) [Kim 2001]; 0.005 mM for palmitate (pH 7.5, 37°C, ACS1) [Kim 2001]; 0.0054 mM for palmitate (pH 7.5, 37°C, ACS4) [Kim 2001]; 0.0064 mM for CoA (pH 7.5, 37°C, ACS1) [Kim 2001]; 0.0086 mM for palmitate (pH 7.5, 37°C, ACS5) [Kim 2001]; 0.034 mM for ATP (pH 7.5, 37°C, ACS4) [Kim 2001]; 0.649 mM for ATP (pH 7.5, 37°C, ACS1) [Kim 2001]; 0.666 mM for ATP (pH 7.5, 37°C, ACS5) [Kim 2001]; 0.0024 mM for CoA (pH 7.4, isoenzyme ACSL6_v2) [Van Horn 2005]; 0.003 mM for CoA (pH 7.4, isoenzyme ACSL3) [Van Horn 2005]; 0.0036 mM for palmitate (pH 7.4, isoenzyme ACSL6_v2) [Van Horn 2005]; 0.0043 mM for palmitate (pH 7.4, isoenzyme ACSL3) [Van Horn 2005]; 0.0051 mM for oleate (pH 7.4, isoenzyme ACSL3) [Van Horn 2005]; 0.0053 mM for oleate (pH 7.4, isoenzyme ACSL6_v2) [Van Horn 2005]; 0.0065 mM for arachidonate (pH 7.4, isoenzyme ACSL6_v2) [Van Horn 2005]; 0.0089 mM for arachidonate (pH 7.4, isoenzyme ACSL3) [Van Horn 2005]; 0.402 mM for ATP (pH 7.4, isoenzyme ACSL3) [Van Horn 2005]; 1.48 mM for ATP (pH 7.4, isoenzyme ACSL6_v2) [Van Horn 2005]; 3 mM for oleate (pH 7.4, isoenzyme ACSL6_v1) [Van Horn 2005]
KM in Rattus norvegicus: 4.7 mM for CoA (pH 7.4, isoenzyme ACSL6_v1) [Van Horn 2005]; 6 mM for palmitate (pH 7.4, isoenzyme ACSL6_v1) [Van Horn 2005]; 9.7 mM for arachidonate (pH 7.4, isoenzyme ACSL6_v1) [Van Horn 2005]; 12.21 mM for ATP (pH 7.4, isoenzyme ACSL6_v1) [Van Horn 2005]; 0.0064 mM for CoA (mutant S291Y, at 37°C, in 175 mM Tris-HCl, at pH 7.4) [Stinnett 2007]; 0.0067 mM for CoA (wild type enzyme, at 37°C, in 175 mM Tris-HCl, at pH 7.4) [Stinnett 2007]; 0.0068 mM for CoA (mutant Q525K, at 37°C, in 175 mM Tris-HCl at pH 7.4) [Stinnett 2007]; 0.0088 mM for CoA (mutant L399M, at 37°C, in 175 mM Tris-HCl at pH 7.4) [Stinnett 2007]; 0.02 mM for palmitate (mutant Q525K, at 37°C, in 175 mM Tris-HCl at pH 7.4) [Stinnett 2007]; 0.0211 mM for palmitate (mutant S291Y, at 37°C, in 175 mM Tris-HCl at pH 7.4) [Stinnett 2007]; 0.0238 mM for palmitate (mutant L399M, at 37°C, in 175 mM Tris-HCl at pH 7.4) [Stinnett 2007]; 0.0281 mM for palmitate (wild type enzyme, at 37°C, in 175 mM Tris-HCl at pH 7.4) [Stinnett 2007]; 0.087 mM for ATP (wild type enzyme, at 37°C, in 175 mM Tris-HCl, at pH 7.4) [Stinnett 2007]; 0.125 mM for ATP (mutant L399M, at 37°C, in 175 mM Tris-HCl at pH 7.4) [Stinnett 2007]; 0.242 mM for ATP (mutant Q525K, at 37°C, in 175 mM Tris-HCl, at pH 7.4) [Stinnett 2007]; 0.502 mM for ATP (mutant S291Y, at 37°C, in 175 mM Tris-HCl, at pH 7.4) [Stinnett 2007]
Specific activity in Rattus norvegicus: 4.62 µmol/min/mg [Fujino 1996]; 26.2 µmol/min/mg (mitochondrial enzyme) [Tanaka 1981, Tanaka 1979]; 28.7 µmol/min/mg (microsomal enzyme) [Tanaka 1981, Tanaka 1979]; 0.57 µmol/min/mg [Philipp 1979b]; 0.017 µmol/min/mg (formation of (R)-ibuprofenoyl-CoA) [Brugger 2001]; 0.28 µmol/min/mg (formation of palmitoyl-CoA) [Brugger 2001]
Function in Rattus norvegicus: malfunction (suppression of ACSL5 expression significantly decreases fatty acid-induced lipid droplet formation. ACSL5 knockdown results in decreased oleic acid or acetic acid incorporation into intracellular triacylglycerol, phospholipids, and cholesterol esters without altering fatty acid uptake or lipogenic gene expression. ACSL5 knockdown also decreases hepatic TAG secretion proportionate to the observed decrease in neutral lipid synthesis. ACSL5 knockdown does not alter lipid turnover or mediate the effects of insulin on lipid metabolism, phenotype, detailed overview) [Bu 2010]; physiological function (ACSL5 may have an anabolic role in lipid metabolism) [Bu 2010]; malfunction (knockdown of endogenous Acsl4 expression increases significantly the release of arachidonate metabolites, including prostaglandin E2, prostaglandin D2, and prostaglandin F2alpha, compared with replicated control cells, whereas knockdown of Acsl1 expression reduces the interleukin-1beta-induced release of arachidonate metabolites) [Kuwata 2014]; physiological function (Acsl isozymes play distinct roles in the control of arachidonate remodeling in rat fibroblasts: isoform Acsl4 acts as the first step of enzyme for arachidonate remodeling following interleukin-1beta stimulation, and isoform Acsl1 is involved in the maintenance of some arachidonate-containing phosphatidylcholine species) [Kuwata 2014]; physiological function (isoform Acsl1 overexpression prevents oxidative stress (nitrotyrosine, hydroxyoctadecadienoic acids) and attenuates cellular injury in Schwann cells following 12 h exposure to long chain fatty acids) [Hinder 2014]; physiological function (upregulation of isoform ACSL4 is responsible for the increase in polyunsaturated fatty acid-triacylglycerol species during activation of hepatic stellate cells, which may serve to protect cells against a shortage of polyunsaturated fatty acids required for eicosanoid secretion) [Tuohetahuntila 2015]; malfunction (isoform ACSL6 genic inhibition in rat primary myotubes decreases lipid accumulation, as well as activates the higher mitochondrial oxidative capacity programme and fatty acid oxidation through the AMP-activated protein kinase/ peroxisome proliferator-activated receptor gamma coactivator 1-alpha pathway) [Teodoro 2017]
Expression in Rattus norvegicus: up-regulated (isoform ACSL4 is upregulated in activated hepatic stellate cells) [Tuohetahuntila 2015]; down-regulated (exercise and fasting decrease isoform ACSL6 mRNA) [Teodoro 2017]; up-regulated (acute lipid ingestion increases the expression of isoform ACSL6) [Teodoro 2017]

References:
[Coleman 1992] Coleman, R.A.; Rao, P.; Fogelsong, R.J.; Bardes, E.S.G. 2-Bromopalmitoyl-CoA and 2-bromopalmitate: promiscuous inhibitors of membrane-bound enzymes (1992), Biochim. Biophys. Acta, 1125, 203-209.
[Suzuki 1990] Suzuki, H.; Kawarabayashi, Y.; Kondo, J.; Abe, T.; Hishikawa, K.; Kimura, S.; Hashimoto, T.; Yamamoto, T. Structure and regulation of rat long-chain acyl-CoA synthetase (1990), J. Biol. Chem., 265, 8681-8685.
[Hurtado del Catalfo 1993] Hurtado del Catalfo, G.E.; De Gomez Dumm, I.N.T.; Mandon, E.C. Long chain acyl-CoA synthetase of rat testis microsomes. Substrate specificity and hormonal regulation (1993), Biochem. Mol. Biol. Int., 31, 643-649.
[Vanden Heuvel 1991] Vanden Heuvel, J.P.; Kuslikis, B.I.; Shrago, E.; Peterson, R.E. Inhibition of long-chain acyl-CoA synthetase by the peroxisome proliferator perfluorodecanoic acid in rat hepatocytes (1991), Biochem. Pharmacol., 42, 295-302.
[Knights 1992] Knights, K.M.; Jones, M.E. Inhibition kinetics of hepatic microsomal long chain fatty acid-CoA ligase by 2-arylpropionic acid non-steroidal anti-inflammatory drugs (1992), Biochem. Pharmacol., 43, 1465-1471.
[Wanders 1992] Wanders, R.J.A.; Denis, S.; Roermund, C.W.T.; Jakobs, C.; ten Brink, H.J. Characteristics and subcellular localization of pristanoyl-CoA synthetase in rat liver (1992), Biochim. Biophys. Acta, 1125, 274-279.
[Fujino 1996] Fujino, T.; Kang, M.J.; Suzuki, H.; Iijima, H.; Yamamoto, T. Molecular characterization and expression of rat acyl-CoA synthetase 3 (1996), J. Biol. Chem., 271, 16748-16752.
[Tomoda 1987] Tomoda, H.; Igarashi, K.; Omura, S. Inhibition of acyl-CoA synthetase by triacsins (1987), Biochim. Biophys. Acta, 921, 595-598.
[Haq 1987] Haq, R.U.; Tsao, F.; Shrago, E. Activity of long chain acyl-CoA synthetase in isolated alveolar type II cells (1987), Biochim. Biophys. Acta, 918, 36-39.
[Morisaki 1986] Morisaki, N.; Kanzaki, T.; Saito, Y.; Yoshida, S. Fatty acid specificity of acyl-CoA synthetase in rat glomeruli (1986), Biochim. Biophys. Acta, 875, 311-315.
[Miyazawa 1985] Miyazawa, S.; Hashimoto, T.; Yokota, S. Identity of long-chain acyl-coenzyme A synthetase of microsomes, mitochondria, and peroxisomes in rat liver (1985), J. Biochem., 98, 723-733.
[Noy 1985] Noy, N.; Zakim, D. Substrate specificity of fatty-acyl-CoA ligase in liver microsomes (1985), Biochim. Biophys. Acta, 833, 239-244.
[Reddy 1984] Reddy, T.S.; Sprecher, H.; Bazan, N.G. Long-chain acyl-coenzyme A synthetase from rat liver brain microsomes. Kinetic studies using [1-14C]docosahexaenoic acid substrate (1984), Eur. J. Biochem., 145, 21-29.
[Normann 1983] Normann, P.T.; Norseth, J.; Flatmark, T. Acyl-CoA synthetase activity of rat heart mitochondria. Substrate specificity with special reference to very-long-chain and isomeric fatty acids (1983), Biochim. Biophys. Acta, 752, 474-481.
[Mannaerts 1982] Mannaerts, G.P.; Van Veldhoven, P.; Van Broekhoven, A.; Vanderbroek, C.; Debeer, L.J. Evidence that peroxisomal acyl-CoA synthetase is located at the cytoplasmic side of the peroxisomal membrane (1982), Biochem. J., 204, 17-23.
[Tanaka 1981] Tanaka, T.; Hosaka, K.; Numa, S. Long-chain acyl-CoA synthetase from rat liver (1981), Methods Enzymol., 71, 334-341.
[Normann 1981] Normann, P.T.; Thomassen, M.S.; Christiansen, E.N.; Flatmark, T. Acyl-CoA synthetase activity of rat liver microsomes. Substrate specificity with special reference to very-long-chain and isomeric fatty acids (1981), Biochim. Biophys. Acta, 664, 416-427.
[Philipp 1979a] Philipp, D.P.; Parsons, P. Kinetic characterization of long chain fatty acyl coenzyme A ligase from rat liver mitochondria (1979), J. Biol. Chem., 254, 10785-10790.
[Philipp 1979b] Philipp, D.P.; Parsons, P. Isolation and purification of long chain fatty acyl coenzyme A ligase from rat liver mitochondria (1979), J. Biol. Chem., 254, 10776-10784.
[Tanaka 1979] Tanaka, T.; Hosaka, M.; Hoshimaru, M.; Numa, S. Purification and properties of long-chain acyl-coenzyme -A synthetase from rat liver (1979), Eur. J. Biochem., 98, 165-172.
[Marcel 1972] Marcel, Y.L.; Suzue, G. Kinetic studies on the specificity of long chain acyl coenzyme A synthetase from rat liver microsomes (1972), J. Biol. Chem., 247, 4433-4436.
[Brugger 2001] Brugger, R.; Reichel, C.; Garcia Alia, B.; Brune, K.; Yamamoto, T.; Tegeder, I.; Geissinger, G. Expression of rat liver long-chain acyl-CoA synthetase and characterization of its role in the metabolism of R-ibuprofen and other fatty acid-like xenobiotics (2001), Biochem. Pharmacol., 61, 651-656.
[Kim 2001] Kim, J.H.; Lewin, T.M.; Coleman, R.A. Expression and characterization of recombinant rat acyl-CoA synthetases 1, 4, and 5: selective inhibition by triacsin C and thiazolidinediones (2001), J. Biol. Chem., 276, 24667-24673.
[Lewin 2001] Lewin, T.M.; Kim, J.H.; Granger, D.A.; Vance, J.E.; Coleman, R.A. Acyl-CoA synthetase isoforms 1, 4, and 5 are present in different subcellular membranes in rat liver and can be inhibited independently (2001), J. Biol. Chem., 276, 24674-24679.
[Tang 2001] Tang, P.Z.; Tsai-Morris, C.H.; Dufau, M.L. Cloning and characterization of a hormonally regulated rat long chain acyl-CoA synthetase (2001), Proc. Natl. Acad. Sci. USA, 98, 6581-6586.
[Van Horn 2005] Van Horn, C.G.; Caviglia, J.M.; Li, L.O.; Wang, S.; Granger, D.A.; Coleman, R.A. Characterization of recombinant long-chain rat acyl-CoA synthetase isoforms 3 and 6: identification of a novel variant of isoform 6 (2005), Biochemistry, 44, 1635-1642.
[Achouri 2005] Achouri, Y.; Hegarty, B.D.; Allanic, D.; Becard, D.; Hainault, I.; Ferre, P.; Foufelle, F. Long chain fatty acyl-CoA synthetase 5 expression is induced by insulin and glucose: involvement of sterol regulatory element-binding protein-1c (2005), Biochimie, 87, 1149-1155.
[Caviglia 2004] Caviglia, J.M.; Li, L.O.; Wang, S.; DiRusso, C.C.; Coleman, R.A.; Lewin, T.M. Rat long chain acyl-CoA synthetase 5, but not 1, 2, 3, or 4, complements Escherichia coli fadD (2004), J. Biol. Chem., 279, 11163-11169.
[Marszalek 2004] Marszalek, J.R.; Kitidis, C.; Dararutana, A.; Lodish, H.F. Acyl-CoA synthetase 2 overexpression enhances fatty acid internalization and neurite outgrowth (2004), J. Biol. Chem., 279, 23882-23891.
[Marszalek 2005] Marszalek, J.R.; Kitidis, C.; Dirusso, C.C.; Lodish, H.F. Long-chain acyl-CoA synthetase 6 preferentially promotes DHA metabolism (2005), J. Biol. Chem., 280, 10817-10826.
[Mashek 2005] Mashek, D.G.; McKenzie, M.A.; Van Horn, C.G.; Coleman, R.A. Rat long chain acyl-CoA synthetase 5 increases fatty acid uptake and partitioning to cellular triacylglcyerol in McArdle-RH7777 cells (2005), J. Biol. Chem., 281, 945-950.
[Wang 2004] Wang, Y.L.; Guo, W.; Zang, Y.; Yaney, G.C.; Vallega, G.; Getty-Kaushik, L.; Pilch, P.; Kandror, K.; Corkey, B.E. Acyl coenzyme a synthetase regulation: putative role in long-chain acyl coenzyme a partitioning (2004), Obes. Res., 12, 1781-1788.
[Parkes 2006] Parkes, H.A.; Preston, E.; Wilks, D.; Ballesteros, M.; Carpenter, L.; Wood, L.; Kraegen, E.W.; Furler, S.M.; Cooney, G.J. Overexpression of acyl-CoA synthetase-1 increases lipid deposition in hepatic (HepG2) cells and rodent liver in vivo (2006), Am. J. Physiol. Endocrinol. Metab., 291, E737-E744.
[Durgan 2006] Durgan, D.J.; Smith, J.K.; Hotze, M.A.; Egbejimi, O.; Cuthbert, K.D.; Zaha, V.G.; Dyck, J.R.; Abel, E.D.; Young, M.E. Distinct transcriptional regulation of long-chain acyl-CoA synthetase isoforms and cytosolic thioesterase 1 in the rodent heart by fatty acids and insulin (2006), Am. J. Physiol. Heart Circ. Physiol., 290, H2480-H2497.
[Stinnett 2007] Stinnett, L.; Lewin, T.M.; Coleman, R.A. Mutagenesis of rat acyl-CoA synthetase 4 indicates amino acids that contribute to fatty acid binding (2007), Biochim. Biophys. Acta, 1771, 119-125.
[Black 2007] Black, P.N.; DiRusso, C.C. Yeast acyl-CoA synthetases at the crossroads of fatty acid metabolism and regulation (2007), Biochim. Biophys. Acta, 1771, 286-298.
[Li 2006a] Li, L.O.; Mashek, D.G.; An, J.; Doughman, S.D.; Newgard, C.B.; Coleman, R.A. Overexpression of rat long chain acyl-coa synthetase 1 alters fatty acid metabolism in rat primary hepatocytes (2006), J. Biol. Chem., 281, 37246-37255.
[Mashek 2006] Mashek, D.G.; Li, L.O.; Coleman, R.A. Rat long-chain acyl-CoA synthetase mRNA, protein, and activity vary in tissue distribution and in response to diet (2006), J. Lipid Res., 47, 2004-2010.
[Song 2007] Song, S.Y.; Kato, C.; Adachi, E.; Moriya-Sato, A.; Inagawa-Ogashiwa, M.; Umeda, R.; Hashimoto, N. Expression of an acyl-CoA synthetase, lipidosin, in astrocytes of the murine brain and its up-regulation during remyelination following cuprizone-induced demyelination (2007), J. Neurosci. Res., 85, 3586-3597.
[Li 2006b] Li, J.; Sheng, Y.; Tang, P.Z.; Tsai-Morris, C.H.; Dufau, M.L. Tissue-cell- and species-specific expression of gonadotropin-regulated long chain acyl-CoA synthetase (GR-LACS) in gonads, adrenal and brain. Identification of novel forms in the brain (2006), J. Steroid Biochem. Mol. Biol., 98, 207-217.
[Bu 2010] Bu, S.Y.; Mashek, D.G. Hepatic long-chain acyl-CoA synthetase 5 mediates fatty acid channeling between anabolic and catabolic pathways (2010), J. Lipid Res., 51, 3270-3280.
[Kuwata 2014] Kuwata, H.; Yoshimura, M.; Sasaki, Y.; Yoda, E.; Nakatani, Y.; Kudo, I.; Hara, S. Role of long-chain acyl-coenzyme A synthetases in the regulation of arachidonic acid metabolism in interleukin 1beta-stimulated rat fibroblasts (2014), Biochim. Biophys. Acta, 1841, 44-53.
[Hinder 2014] Hinder, L.; Figueroa-Romero, C.; Pacut, C.; Hong, Y.; Vivekanandan-Giri, A.; Pennathur, S.; Feldman, E. Long-chain acyl coenzyme a synthetase 1 overexpression in primary cultured Schwann cells prevents long chain fatty acid-induced oxidative stress and mitochondrial dysfunction (2014), Antioxid. Redox Signal., 21, 588-600 .
[Tuohetahuntila 2015] Tuohetahuntila, M.; Spee, B.; Kruitwagen, H.S.; Wubbolts, R.; Brouwers, J.F.; van de Lest, C.H.; Molenaar, M.R.; Houweling, M.; Helms, J.B.; Vaandrager, A.B. Role of long-chain acyl-CoA synthetase 4 in formation of polyunsaturated lipid species in hepatic stellate cells (2015), Biochim. Biophys. Acta, 1851, 220-230 .
[Teodoro 2017] Teodoro, B.G.; Sampaio, I.H.; Bomfim, L.H.; Queiroz, A.L.; Silveira, L.R.; Souza, A.O.; Fernandes, A.M.; Eberlin, M.N.; Huang, T.Y.; Zheng, D.; Neufer, P.D.; Cortright, R.N.; Alberici, L.C. Long-chain acyl-CoA synthetase 6 regulates lipid synthesis and mitochondrial oxidative capacity in human and rat skeletal muscle (2017), J. Physiol., 595, 677-693 .